CMP-N-acetylneuraminate + GQ1c <=> CMP + GP1c
KEGG reaction R05955

Equation
CMP-N-acetylneuraminate + GQ1c <=> CMP + GP1c

Pathways
- Glycosphingolipid biosynthesis - ganglio series (map00604)
- Metabolic pathways (map01100)

Enzymes
- (EC 2.4.99.-)
